cobalt oxide
Mus musculus, Comparative Toxicogenomics Database, MeSH C060728

Cobalt oxide results in increased expression of protein:
- Casp3, Casp8, Tnf (PMID 25437709)

Cobalt oxide results in decreased expression of protein:
- Bcl2, Il10 (PMID 25437709)

Cobalt oxide results in decreased phosphorylation of protein:
- Akt1 (PMID 25639670)

Cobalt oxide results in increased cleavage of protein:
- Casp3 (PMID 25639670)

Effects on cell and tissue processes:
- cobalt oxide results in increased cell death, in Thymus Gland, Cell Line, Tumor (PMID 25639670)
- cobalt oxide results in increased positive regulation of cell death, in Blood Platelets (PMID 25437709)
- cobalt oxide results in increased positive regulation of cell death, in Leukocytes, Mononuclear (PMID 25437709)
- cobalt oxide results in decreased positive regulation of protein kinase B signaling, in Serum (PMID 25437709)
- cobalt oxide results in increased positive regulation of reactive oxygen species biosynthetic process, in Leukocytes, Mononuclear (PMID 25437709)
